Organism: Vibrio splendidus LGP32
Source: RegPrecise 3
Regulator type: Transcription factor
Regulation mode: repressor (activator)
Size: 15 genes in 8 operons
Method: comparative genomics reconstruction; positions are relative to the first gene's start codon

Regulated operons:
- arcA-arcC-arcB. Sites: ATAAAATAATTCATTATT at -85 (score 3.8); AATAAATAATTACTCTTA at -57 (score 4.3). Genes: arcA (VS_2924): Arginine deiminase (EC 3.5.3.6); arcC (VS_2925): Carbamate kinase (EC 2.7.2.2); arcB (VS_2926): Ornithine carbamoyltransferase (EC 2.1.3.3), catabolic.
- argF. Sites: ACAAAATAAATATTCACA at -80 (score 4.4); GTAGCATTTTTATGTTTA at -59 (score 3.8); ATTGATTCTATATACCCA at -29 (score 3.4). Genes: argF (VS_2739): Ornithine carbamoyltransferase (EC 2.1.3.3).
- argH. Sites: GGTGAATAAATATGTGAA at -145 (score 3.9); AATGAATTAATACTTTAT at -124 (score 4.4). Genes: argH (VS_2885): Argininosuccinate lyase (EC 4.3.2.1) / N-acetylglutamate synthase (EC 2.3.1.1).
- argC-argB-argG. Sites: AACACATATTAAATCATA at -108 (score 4.3); AATGCATAAGAAATCAAA at -87 (score 4.3). Genes: argC (VS_2888): N-acetyl-gamma-glutamyl-phosphate reductase (EC 1.2.1.38); argB (VS_2887): Acetylglutamate kinase (EC 2.7.2.8); argG (VS_2886): Argininosuccinate synthase (EC 6.3.4.5).
- argE. Sites: TTTGATTTCTTATGCATT at -84 (score 3.9); TATGATTTAATATGTGTT at -63 (score 4.2). Genes: argE (VS_2889): Acetylornithine deacetylase (EC 3.5.1.16).
- argD-astA-astD. Sites: GATGCATAAATAGTCATA at -194 (score 4.2); ATTAAATGTAAATATAAT at -114 (score 3.9). Genes: argD (VS_2861): Acetylornithine aminotransferase (EC 2.6.1.11) / N-succinyl-L,L-diaminopimelate aminotransferase (EC 2.6.1.17) / Succinylornithine transaminase (EC 2.6.1.81); astA (VS_2860): Arginine N-succinyltransferase (EC 2.3.1.109); astD (VS_2859): Succinylglutamic semialdehyde dehydrogenase (EC 1.2.1.71).
- argA. Sites: TTTGAATTTAAATGCTAA at -52 (score 4.4); ATCGAATAAATAAACAAG at -31 (score 3.9). Genes: argA (VS_0678): N-acetylglutamate synthase (EC 2.3.1.1).
- carA-carB. Site: AATCAATTTTAATGCATT at -37 (score 4.2). Genes: carA (VS_0461): Carbamoyl-phosphate synthase small chain (EC 6.3.5.5); carB (VS_0462): Carbamoyl-phosphate synthase large chain (EC 6.3.5.5).

Regulon: ArgR regulon
Biological process: Arginine biosynthesis; Arginine degradation
Effector: Arginine
Regulator family: ArgR
Regulator locus tag: VS_0357
Regulog: ArgR - Vibrionales
